THAP6 protein (gene THAP6, UniProt A6QR02, BMDBP01673)

Organism: Bos taurus
Type: enzyme
General function: Involved in nucleic acid binding

Associated metabolites
trans-Aconitic acid